Protein N6,N6,N6-trimethyl-L-lysine
KEGG compound C05546

[Properties]
* Formula: C10H20N3O2R2

[Reactions]
* N6,N6,N6-Trimethyl-L-lysine + 2 Protein <=> Protein N6,N6,N6-trimethyl-L-lysine + 2 H2O (R04313, EC 3.4.-.-)
* S-Adenosyl-L-methionine + Protein N6,N6-dimethyl-L-lysine <=> S-Adenosyl-L-homocysteine + Protein N6,N6,N6-trimethyl-L-lysine (R04867, EC 2.1.1.354, 2.1.1.355)
* Protein N6,N6,N6-trimethyl-L-lysine + 2 2-Oxoglutarate + 2 Oxygen <=> Protein N6-methyl-L-lysine + 2 Succinate + 2 Formaldehyde + 2 CO2 (R12459, EC 1.14.11.66, 1.14.11.68)
* Protein N6,N6,N6-trimethyl-L-lysine + 2-Oxoglutarate + Oxygen <=> Protein N6,N6-dimethyl-L-lysine + Succinate + Formaldehyde + CO2 (R12460, EC 1.14.11.66, 1.14.11.67)
* Protein N6,N6,N6-trimethyl-L-lysine + 3 2-Oxoglutarate + 3 Oxygen <=> Protein lysine + 3 Succinate + 3 Formaldehyde + 3 CO2 (R12461, EC 1.14.11.67)

[Pathways]
* Lysine degradation (map00310)
* Metabolic pathways (map01100)

[Comment]
* Generic compound in reaction hierarchy

[Cross-references]
* PubChem: 7882
